Relations of Homo sapiens STK19 in Comparative Toxicogenomics Database, through Pathway Commons
Gene-to-gene relations here were derived automatically, often by joining two papers through a shared chemical. They need not mean that one gene acts on the other.

STK19 is affected by 3,3',5-triiodo-L-thyronine [PMID 23397585]; CGP 52608 [PMID 28238834]; Resveratrol [PMID 23557933]; aristolochic acid A [PMID 33212167]; benzo[a]pyrene [PMID 27901495]; crocidolite asbestos [PMID 29523930]; cyclosporin A [PMID 20106945, 25562108]; dicrotophos [PMID 28302478]; ethanol [PMID 29432896]; ethyl methanesulfonate [PMID 23649840]; methyl methanesulfonate [PMID 23649840]; methylmercury chloride [PMID 28001369]; nickel sulfate [PMID 18651567]; ozone [PMID 35430440]; perfluorooctane-1-sulfonic acid [PMID 32588087]; sodium arsenite [PMID 22714537]; temozolomide [PMID 31758290]; thapsigargin [PMID 22378314, 29453283]; tunicamycin [PMID 22378314, 29453283]; valproic acid [PMID 15901671, 17963808, 25979313, 28001369, 29154799].
STK19 is in a complex with RORA.